Reaction: ATP + S-Carboxymethyl-L-cysteine <-> Diphosphate + S-Carboxymethyl-L-cysteinyl adenylate (SABIO-RK)

Saccharomyces cerevisiae: L-2-aminoadipate reductase (EC 1.2.1.95), LYS2 (P07702). Source: Lysine biosynthesis in Saccharomyces cerevisiae: mechanism of alpha-aminoadipate reductase (Lys2) involves posttranslational phosphopantetheinylation by Lys5 (PMID 10320345).
  S-Carboxymethyl-L-cysteine + ATP => Diphosphate + S-Carboxymethyl-L-cysteinyl adenylate; recombinant; pH 8.8, 37 °C; concentration(unknown compound) 1.72e-07 M, Km(S-Carboxymethyl-L-cysteine) 0.00043 M, concentration(Diphosphate) 0.001 M, concentration(ATP) 0.005 M, kcat 6 s^-1, kcat/Km(S-Carboxymethyl-L-cysteine) 1.4e+04 M^-1 s^-1